Pathway: L-methionine biosynthesis via salvage pathway
Organism: Frankia alni (strain DSM 45986 / CECT 9034 / ACN14a)

Class: Amino-acid biosynthesis

Sub-pathway: L-methionine from S-methyl-5-thio-alpha-D-ribose 1-phosphate
Step 3 of 6: Enolase-phosphatase E1, gene mtnC (FRAAL1409), UniProt Q0RQV6, EC 3.1.3.77
  5-methylsulfanyl-2,3-dioxopentyl phosphate + H2O = 1,2-dihydroxy-5-(methylsulfanyl)pent-1-en-3-one + phosphate [RHEA:21700]
  Cofactors: Mg(2+)
  Evidence for the pathway: by sequence model
Step 4 of 6: Enolase-phosphatase E1, gene mtnC (FRAAL1409), UniProt Q0RQV6, EC 3.1.3.77
  5-methylsulfanyl-2,3-dioxopentyl phosphate + H2O = 1,2-dihydroxy-5-(methylsulfanyl)pent-1-en-3-one + phosphate [RHEA:21700]
  Cofactors: Mg(2+)
  Evidence for the pathway: by sequence model
Step 5 of 6: Acireductone dioxygenase, gene mtnD (FRAAL1410), UniProt Q0RQV5, EC 1.13.11.54, 1.13.11.53
  1,2-dihydroxy-5-(methylsulfanyl)pent-1-en-3-one + O2 = 3-(methylsulfanyl)propanoate + CO + formate + 2 H(+) [RHEA:14161]
  1,2-dihydroxy-5-(methylsulfanyl)pent-1-en-3-one + O2 = 4-methylsulfanyl-2-oxobutanoate + formate + 2 H(+) [RHEA:24504]
  Cofactors: Fe(2+), Ni(2+)
  Function: Catalyzes 2 different reactions between oxygen and the acireductone 1,2-dihydroxy-3-keto-5-methylthiopentene (DHK-MTPene) depending upon the metal bound in the active site. Fe-containing acireductone dioxygenase (Fe-ARD) produces formate and 2-keto-4-methylthiobutyrate (KMTB), the alpha-ketoacid precursor of methionine in the methionine recycle pathway. Ni-containing acireductone dioxygenase (Ni-ARD) produces methylthiopropionate, carbon monoxide and formate, and does not lie on the methionine recycle pathway.
  Evidence for the pathway: by sequence model
